Store-operated Ca2+ entry in T cells
Calcium signaling in lymphocytes. Masatsugu Oh-hora, et al. Curr Opin Immunol. ;20(3):250-258. PMC2574011, F1

Store-operated Ca2+ entry in T cells. The binding of antigen/MHC complexes to T cell receptor (TCR) triggers the activation of protein tyrosine kinases, such as LCK and ZAP70, which eventually results in tyrosine phosphorylation and activation of PLC-γ1. PLC-γ1 hydrolyzes the membrane phospholipid PIP2 to IP3 and DAG. IP3 opens IP3 receptors (IP3R), which permits Ca2+ efflux from ER Ca2+ stores. The ER Ca2+ sensors STIM1 and STIM2 sense the resulting reduction of ER Ca2+ stores via their paired N-terminal EF-hands located in the ER lumen. After Ca2+ dissociates from the EF-hands, STIM proteins aggregate into small clusters (“puncta”) in the ER membrane and trigger store-operated Ca2+ entry via the CRAC channel, ORAI1. Ca2+ influx elevates intracellular Ca concentration and activates the calcineurin-NFAT pathway as well as regulates the Ras-MAPK pathway.

Possible Mus musculus genes, matched automatically to the figure's text: Orai1, Lck, Lat, Foxp3
